Ligand: N-stearyl-[Nle17]VIP
Type: peptide

Targets:
1. VPAC1 receptor [Vipr1] (agonist; pIC50 8.7; rat; PMID 9726637)
2. VPAC1 receptor [VIPR1] (agonist; pIC50 8.3; human; PMID 9726637)
3. VPAC2 receptor [Vipr2] (agonist; pIC50 8.5; rat; PMID 9726637)
4. VPAC2 receptor [VIPR2] (agonist; pIC50 9.0; human; PMID 9726637)